CBX6: pathway-derived functional interactions
Reactome functional interaction network. Organism: Homo sapiens.

- CBX6 inhibits (-) and is acted on by [activation, inhibition] KDM6B.
- CBX6 is acted on by [catalysis] MAPK11, MAPK14, MAPKAPK3.
- CBX6 is functionally linked, without direction, to [same complex, shared input] H3-3A, H3C1, H3C15, H4C1.
- CBX6 is functionally linked, without direction, to [same complex] BMI1, PHC1, PHC2, PHC3, RING1, RNF2, SCMH1.